MNXR160077: Long O-antigen consisting of 25 repeat units group O:63 to lipopolysaccharide ligase

Reaction: Periplasmic lipopolysaccharide group O:63 with a long O antigen polysaccharide (MNXM1092187) + undecaprenyl diphosphate (MNXM1364680) = Periplasmic O antigen group O:63 polysaccharide with a long chain length (25 repeat units) (MNXM1092395) + Core oligosaccharide lipid A (MNXM47647)
Not balanced or not checked.

The same reaction in each source database:
- BiGG OA63LL (Long O-antigen consisting of 25 repeat units group O:63 to lipopolysaccharide ligase): H+ + Undecaprenyl diphosphate + Periplasmic lipopolysaccharide group O:63 with a long O antigen polysaccharide = Core oligosaccharide lipid A + Periplasmic O antigen group O:63 polysaccharide with a long chain length (25 repeat units)
